Caption: Regulation of mitochondrial protein quality control by cytosolic ubiquitin-proteasome system (UPS). Individually damaged proteins in the outer mitochondrial membrane (OMM), are selectively ubiquitinated by specific E3 ligases, extracted by the AAA ATPase Cdc48/VCP/p97 and then degraded by the proteasome by “MAD” pathway. Irreversible damage to the mitochondria leads to PINK1 stabilization at OMM and subsequent recruitment and activation of E3 ligase Parkin, which extensively ubiquitinates the OMM proteins. These ubiquitin chains serve as signals for engulfment of damaged mitochondria by autophagosomes, through the pathway of “ubiquitin-dependent mitophagy”. Impaired mitochondrial protein import and sorting pathways leads to the accumulation of mitochondrial precursor proteins in the cytosol, which triggers their clearance by the proteasome through pathways known as UPRam and mPOS.
Paper: Ubiquitination of Intramitochondrial Proteins: Implications for Metabolic Adaptability. Prasad Sulkshane, et al. Biomolecules. 2020 Nov;10(11):1559. PMC7697252, F1
Pathway figure: Mitochondrial protein quality control by cytosolic ubiquitin-proteasome system (UPS)
